Type: synthetic organic

Targets:
D1 receptor [DRD1] (agonist, family selective; pEC50 6.8; human; PMID 16318870)
D5 receptor [DRD5] (agonist, family selective; pEC50 6.6; human; PMID 16318870)

Ligand: A68930